Organism: Paracoccus denitrificans (strain Pd 1222)

Sub-pathway: precorrin-2 from uroporphyrinogen III
Step 1 of 1: Uroporphyrinogen-III C-methyltransferase, gene nirE (Pden_2488), UniProt Q51701, EC 2.1.1.107
  uroporphyrinogen III + 2 S-adenosyl-L-methionine = precorrin-2 + 2 S-adenosyl-L-homocysteine + H(+) [RHEA:32459]
  Function: Catalyzes the methylation of both C-2 and C-7 of uroporphyrinogen III leading to precorrin-1 and precorrin-2; their oxidative esterification gives respectively factor I octamethyl ester and sirohydrochlorin (By similarity). Inactivation of uroporphyrinogen-III methyltransferase results in the loss of nitrite and nitric oxide reductase activities, but not of nitrous oxide reductase activity. Likely involved in heme D1 biosynthesis.

Pathway: siroheme biosynthesis (porphyrin-containing compound metabolism) in Paracoccus denitrificans (strain Pd 1222).
